Aromatic amino acid degradation (SEED subsystem)

Functional roles, each with the reactions it catalyses.

4-hydroxyphenylpyruvate dioxygenase (EC 1.13.11.27)
  rxn00999: O2 + Phenylpyruvate => CO2 + 2-Hydroxyphenylacetate
  rxn01827: O2 + p-hydroxyphenylpyruvate => CO2 + Homogentisate
Aromatic-L-amino-acid decarboxylase (EC 4.1.1.28)
  rxn00484: L-Tryptophan + H+ => CO2 + Tryptamine
  rxn00497: L-Phenylalanine + H+ => CO2 + Phenethylamine
  rxn00529: H+ + L-Tyrosine => CO2 + Tyramine
  rxn01450: H+ + Indolepyruvate <=> CO2 + Indoleacetaldehyde
3,4-dihydroxyphenylacetate 2,3-dioxygenase (EC 1.13.11.15)
  rxn02366: O2 + Homoprotocatechuate => H+ + 5-Carboxymethyl-2-hydroxymuconic semialdehyde
5-carboxymethyl-2-hydroxymuconate semialdehyde dehydrogenase (EC 1.2.1.60)
  rxn03055: H2O + NAD + 5-Carboxymethyl-2-hydroxymuconic semialdehyde => NADH + 2 H+ + 5-Carboxymethyl-2-hydroxymuconate
5-carboxymethyl-2-hydroxymuconate delta-isomerase (EC 5.3.3.10)
  rxn03040: 5-Carboxymethyl-2-hydroxymuconate <=> 5-Carboxy-2-oxohept-3-enedioate
5-carboxymethyl-2-oxo-hex-3- ene-1,7-dioate decarboxylase (EC 4.1.1.68)
  rxn03041: H+ + 5-Carboxy-2-oxohept-3-enedioate => CO2 + 2-Hydroxyhepta-2,4-dienedioate
2-hydroxyhepta-2,4-diene-1,7-dioate isomerase (EC 5.3.3.-)
  rxn02885: 2-Oxohept-3-enedioate <=> 2-Hydroxyhepta-2,4-dienedioate
2-oxo-hepta-3-ene-1,7-dioic acid hydratase (EC 4.2.-.-)
  rxn02883: H2O + 2-Oxohept-3-enedioate <=> 2,4-Dihydroxyhept-2-enedioate
2,4-dihydroxyhept-2-ene-1,7-dioic acid aldolase (EC 4.1.2.-)
  rxn01203: Pyruvate + 4-Oxobutanoate <=> 2,4-Dihydroxyhept-2-enedioate
Tryptophanase (EC 4.1.99.1)
  rxn00473: H2O + L-Tryptophan <=> NH3 + Pyruvate + indol
Tryptophan 2,3-dioxygenase (EC 1.13.11.11)
  rxn00478: O2 + L-Tryptophan => N-Formylkynurenine
Kynurenine formamidase, bacterial (EC 3.5.1.9)
  rxn01437: H2O + N-Formylkynurenine => Formate + H+ + L-Kynurenine
Tryptophan 2-monooxygenase (EC 1.13.12.3)
  rxn00479: O2 + L-Tryptophan => H2O + CO2 + Indole-3-acetamide
Indoleacetamide hydrolase (EC 3.5.1.-)
  rxn02222: H2O + Indole-3-acetamide => NH3 + Indoleacetate
Phenylalanine-4-hydroxylase (EC 1.14.16.1)
  rxn01315: O2 + L-Phenylalanine + Tetrahydrobiopterin => H2O + L-Tyrosine + Dihydrobiopterin
  rxn04989: O2 + L-Phenylalanine + Tetrahydrobiopterin => L-Tyrosine + 4a-Hydroxytetrahydrobiopterin
Aromatic amino acid transport protein aroP
  rxn05301: H+ [outside] + L-Tyrosine [outside] <=> H+ [inside] + L-Tyrosine [inside]
  rxn05306: L-Phenylalanine [outside] + H+ [outside] <=> L-Phenylalanine [inside] + H+ [inside]
  rxn05663: L-Tryptophan [outside] + H+ [outside] <=> L-Tryptophan [inside] + H+ [inside]
Phenylalanine-specific permease
  rxn05306: L-Phenylalanine [outside] + H+ [outside] <=> L-Phenylalanine [inside] + H+ [inside]

Class: Amino Acids and Derivatives > Aromatic amino acids and derivatives